nonribosomal peptide synthetase protein VioM
KEGG ortholog K16103
Symbol: vioM

## Pathways
Nonribosomal peptide structures (map01054)

## Functional classification
KEGG Orthology (KO) > Brite Hierarchies > Protein families: metabolism > Polyketide biosynthesis proteins
Polyketide biosynthesis proteins > Nonribosomal peptide synthetase (NRPS) > Linear NRPS > Viomycin synthetase

## References
Thomas MG et al. Deciphering tuberactinomycin biosynthesis: isolation, sequencing, and annotation of the viomycin biosynthetic gene cluster. Antimicrob Agents Chemother 47:2823-30 (2003) doi:10.1128/AAC.47.9.2823-2830.2003
